Reaction: 5 D Mannuronate (MNXM1093347) = Prealginate KT2440 beta 1 4 linked copolymers of beta D mannuronic acid 5 units (MNXM1094044) + 4 H2O (WATER)
Not balanced or not checked.
Compounds:
- D Mannuronate (MNXM1093347; biggM:manur)
- Prealginate KT2440 beta 1 4 linked copolymers of beta D mannuronic acid 5 units (MNXM1094044; biggM:prealginate__M)
- H2O (WATER; mnx:WATER), H2O, charge 0, SMILES [H]O[H]

The same reaction in each source database:
- BiGG: 5 D Mannuronate = 4 H2O H2O + Prealginate KT2440   beta 1 4  linked copolymers of  beta D mannuronic acid  5 units

Names: Alginate lyase

Source identifiers: BiGG ALGL
MetaNetX MNXR154571
